Text mining of the figure suggests these Homo sapiens genes: SOST, GSK3B, RHEB, APC, CTNNB1, MTOR, TEF, LRP6, LRP5

Caption: The canonical Wnt (Wnt/β-catenin) signaling pathway (adapted from Ref. 84). (A) In the absence of an upstream inhibitory signal induced by Wnt ligands, the constitutively active serine/threonine protein kinase, glycogen synthase kinase 3 (GSK3α or GSK3β), phosphorylates β-catenin on conserved serine or threonine residues near its amino terminus. This process depends on the formation of a large, multiprotein complex that includes the Axin protein and the product of the Adenomatous polyposis coli (APC) gene. Phosphorylation of β-catenin targets it for degradation through a ubiquitin-dependent proteolytic pathway. In addition, GSK3 activity also controls the activity of the tuberous sclerosis complex, consisting of the tuberin and harmartin proteins (encoded by the TSC1 and TSC2 genes, respectively). GSK3-mediated phosphorylation of TSC1 inhibits this complex, leading to downregulation of the small GTPase, Rheb. This, in turn, results in decreased activity of the mTOR complex (which is activated by Rheb-GTP). Because mTOR normally activates proteins that increase the cellular capacity for translational activity, the net effect of GSK3 activity in the context of canonical Wnt signaling is to downregulate both transcriptional (through β-catenin target genes) and translational (through mTOR regulation) activity. (B) In the presence of an upstream Wnt ligand, GSK3 activity is inhibited, leading to increased cytoplasmic levels of β-catenin, which enters the nucleus and activate transcription of target genes. In addition, inhibition of GSK3 also leads to activation of the mTOR pathway. A parallel pathway leads to the JNK2-dependent phosphorylation of β-catenin, which facilitates nuclear localization. Thus, the net result of activation of canonical Wnt signaling is to coordinately increase both transcriptional (through increased activation of β-catenin target genes) and translational (through activation of mTOR) activation within cells. Activation of the pathway is normally constrained by the expression of proteins such as members of the Dickkopf family and sclerostin, which selectively bind to either Lrp5 or Lrp6, thereby blocking the ability of Wnt ligands to interact with these receptors. In addition, proteins of the secreted frizzled related protein (Sfrp) family can directly bind to Wnt ligands, offering another way to inhibit activation of the pathway.
Paper: Where Wnts Went: The Exploding Field of Lrp5 and Lrp6 Signaling in Bone. Bart O Williams, et al. J Bone Miner Res. 2009 Feb;24(2):171-178. PMC3276354, F1
Pathway figure: Canonical Wnt (Wnt/Beta-catenin) signaling pathway (adapted from Ref
